Type: small molecule
Organism: Homo sapiens

Targets:
[this small molecule] up-regulates the quantity of trans-oct-2-enoyl-CoA(4-) (small molecule) as its precursor. PMID 3035565

Regulator: octanoyl-CoA
Identifier: CHEBI:15533